GPI biosynthetic pathways in T
Secretory Pathway of Trypanosomatid Parasites. Malcolm J. McConville, et al. Microbiol Mol Biol Rev. 2002 Mar;66(1):122-154. PMC120783, F7

GPI biosynthetic pathways in T. brucei BF and Leishmania promastigotes. The T. brucei pathway has been reviewed in reference and incorporates data from recent studies (). The L. mexicana pathway is from references and . The protein anchor pathway is not as well characterized in L. mexicana, and it is unclear whether inositol acylation is required for addition of the terminal ethanolamine phosphate (indicated by “?”). The final lipid composition of these GPIs reflects the initial incorporation of distinct PI molecular species (indicated by PIA, etc.) and/or fatty acid remodeling reactions. The fatty acid remodeling steps involve the removal of a fatty acid from the sn-1 or sn-2 position of the glycerol backbone and transfer of a new fatty acid from an acyl-CoA donor. All GPI intermediates in T. brucei BF contain a diacylglycerol lipid, and both fatty acids are remodeled. In contrast, GPI intermediates in most Leishmania spp. contain alkylacylglycerol lipids (the alkyl group is indicated by a prime) and only the sn-2 acyl group is remodeled. All the reactions shown here, with the exception of those involved in the assembly of the LPG anchor and phosphoglycan chains, occur in the ER. This figure was adapted from reference .

Possible Homo sapiens genes, matched automatically to the figure's text: LPL, PLF, PLG, ACY1, GAL
